CDC123 (Homo sapiens): relations recorded in Comparative Toxicogenomics Database

CDC123 is affected by Resveratrol [PMID 12002526]; Salinomycin [PMID 19682730]; acrolein [PMID 32699268]; aflatoxin B1 [PMID 30157460]; alpha-pinene [PMID 32699268]; benzo[a]pyrene [PMID 30157460]; benzo[e]pyrene [PMID 30157460]; bisphenol A [PMID 29275510, 30248606, 37567409]; cyclosporin A [PMID 27989131]; dicrotophos [PMID 28302478]; doxorubicin [PMID 29803840]; ivermectin [PMID 32959892]; methapyrilene [PMID 30157460]; ozone [PMID 32699268]; paracetamol [PMID 21420995]; sodium arsenite [PMID 30528433]; volatile organic compound [PMID 32699268].